EC 1.3.99.17: quinoline 2-oxidoreductase (BRENDA)
Reaction: Quinoline + acceptor + H2O = quinolin-2(1H)-one + reduced acceptor
Class: Oxidoreductases > Acting on the CH-CH group of donors > With unknown physiological acceptors
Synonyms: Dehydrogenase, quinoline 2-, Quinoline oxidoreductase, Qor, QuinOr, quinoline 2-oxidoreductase
MetaCyc pathways: 3-methylquinoline degradation

Schach, S.; Tshisuaka, B.; Fetzner, S.; Lingens, F. Quinoline 2-oxidoreductase and 2-oxo-1,2-dihydroquinoline 5,6-dioxygenase from Comamonas testosteroni 63. The first two enzymes in quinoline and 3-methylquinoline degradation (1995), Eur. J. Biochem., 232, 536-544.
Organisms: Comamonas testosteroni, Comamonas testosteroni 63, Pseudomonas putida, Pseudomonas putida 86, Rhodococcus sp., Rhodococcus sp. B1
Natural substrates and products: (3-Methyl)-quinoline + acceptor + H2O -> ? (first step of 3-methylquinoline degradation) [Comamonas testosteroni]; Quinoline + acceptor + H2O -> ? (first step of quinoline degradation) [Comamonas testosteroni]
Substrates and products: (3-methyl)-quinoline + acceptor -> (3-methyl-)2-oxo-1,2-dihydroquinoline + reduced p-iodonitrotetrazolium violet (acceptor: p-iodonitrotetrazolium violet) [Pseudomonas putida, Comamonas testosteroni]; (3-methyl)-quinoline + acceptor -> (3-methyl-)2-oxo-1,2-dihydroquinoline + reduced p-iodonitrotetrazolium violet (61% of the activity with quinoline) [Comamonas testosteroni]; (3-methyl)-quinoline + acceptor -> (3-methyl-)2-oxo-1,2-dihydroquinoline + reduced p-iodonitrotetrazolium violet (22% of the activity with quinoline) [Pseudomonas putida]; 4-chloroquinoline + p-iodonitrotetrazolium violet -> ? (5% of the activity with quinoline) [Comamonas testosteroni]; 4-chloroquinoline + p-iodonitrotetrazolium violet -> ? (8% of the activity with quinoline) [Pseudomonas putida]; 4-methylquinoline + acceptor -> ? (acceptor: p-iodonitrotetrazolium violet) [Pseudomonas putida, Comamonas testosteroni]; 4-methylquinoline + acceptor -> ? (21% of the activity with quinoline) [Pseudomonas putida]; 4-methylquinoline + acceptor -> ? (12% of the activity with quinoline) [Comamonas testosteroni]; 6-hydroxyquinoline + acceptor -> ? (acceptor: p-iodonitrotetrazolium violet) [Pseudomonas putida, Comamonas testosteroni, Pseudomonas putida 86]; 6-hydroxyquinoline + acceptor -> ? (58% of the activity with quinoline) [Comamonas testosteroni]; 6-hydroxyquinoline + acceptor -> ? (25% of the activity with quinoline) [Pseudomonas putida, Pseudomonas putida 86]; 8-chloroquinoline + acceptor -> ? (acceptor: p-iodonitrotetrazolium violet) [Pseudomonas putida, Comamonas testosteroni, Pseudomonas putida 86]; 8-chloroquinoline + acceptor -> ? (55% of the activity with quinoline) [Comamonas testosteroni]; 8-chloroquinoline + acceptor -> ? (29% of the activity with quinoline) [Pseudomonas putida, Pseudomonas putida 86]; 8-methylquinoline + acceptor -> ? (32% of the activity with quinoline) [Pseudomonas putida]; 8-methylquinoline + acceptor -> ? (54% of the activity with quinoline) [Comamonas testosteroni]; isoquinoline + p-iodonitrotetrazolium violet -> ? (75% of the activity with quinoline) [Comamonas testosteroni]; quinoline + acceptor -> 2-oxo-1,2-dihydroquinoline + reduced acceptor (acceptor: p-iodonitrotetrazolium violet) [Pseudomonas putida, Comamonas testosteroni, Pseudomonas putida 86]
Cofactors: FAD [Pseudomonas putida]; FAD (enzyme contains 1.8 mol FAD per mol of enzyme) [Comamonas testosteroni, Rhodococcus sp.]; molybdopterin (molybdopterin cytosine dinucleotide is a part of the pterin molybdenum cofactor) [Pseudomonas putida, Comamonas testosteroni, Rhodococcus sp.]
Metals and ions: Fe [Pseudomonas putida, Rhodococcus sp.]; Fe (enzyme contains 7.7 mol iron and 7.5 mol acid labile sulfur per mol of enzyme) [Comamonas testosteroni]; Mo (contains 1.6 mol molybdenum per mol of enzyme) [Comamonas testosteroni]; Mo (molybdopterin cytosine dinucleotide is a part of the pterin molybdenum cofactor) [Pseudomonas putida, Comamonas testosteroni, Rhodococcus sp.]
Specific activity: 4.8 µmol/min/mg [Comamonas testosteroni]
Subunits: x * 22000 + x * 32000 + x * 87000, subunits occuring in the ratio of 1.16:1:0.83, SDS-PAGE [Comamonas testosteroni]; the N-termini of the beta-subunits show striking similarities [Pseudomonas putida, Comamonas testosteroni, Rhodococcus sp.]
Molecular weight: 22000 Da (x * 22000 + x * 32000 + x * 87000, subunits occuring in the ratio of 1.16:1:0.83, SDS-PAGE) [Comamonas testosteroni]; 32000 Da (x * 22000 + x * 32000 + x * 87000, subunits occuring in the ratio of 1.16:1:0.83, SDS-PAGE) [Comamonas testosteroni]; 87000 Da (x * 22000 + x * 32000 + x * 87000, subunits occuring in the ratio of 1.16:1:0.83, SDS-PAGE) [Comamonas testosteroni]; 360000 Da (gel filtration) [Comamonas testosteroni]

Stephan, I.; Tshisuaka, B.; Fetzner, S.; Lingens, F. Quinaldine 4-oxidase from Arthrobacter sp. Ru61a, a versatile procaryotic molybdenum-containing hydroxylase active towards N-containing heterocyclic compounds and aromatic aldehydes (1996), Eur. J. Biochem., 236, 155-162.
Organisms: Pseudomonas putida
Substrates and products: quinazoline + acceptor -> 2-oxoquinazoline + reduced acceptor; quinoline + acceptor -> 2-oxo-1,2-dihydroquinoline + reduced acceptor (acceptor: 2-(4-iodophenyl)-3-(4-nitrophenyl)-5-phenyl-2H-tetrazolium chloride); quinoline + acceptor -> 2-oxo-1,2-dihydroquinoline + reduced acceptor (acceptor: ferricyanide, 1,4-benzoquinone, 1,2-naphthoquinone, thionine, nitroblue tetrazolium, medola's blue); quinoline + acceptor -> 2-oxo-1,2-dihydroquinoline + reduced acceptor (2,6-dichlorophenolindophenol, phenazine methosulfate, methylene blue); quinoxaline + acceptor -> 2-oxoquinoxaline + reduced acceptor

Bläse, M.; Bruntner, C.; Tshisuaka, B.; Fetzner, S.; Lingens, F. Cloning, expression, and sequence analysis of the three genes encoding quinoline 2-oxidoreductase, a molybdenum-containing hydroxylase from Pseudomonas putida 86 (1996), J. Biol. Chem., 271, 23058-23079.
Organisms: Pseudomonas putida, Pseudomonas putida 86
Cofactors: FAD (the medium subunit contains FAD) [Pseudomonas putida]
Metals and ions: Fe (the small subunit contains two conserved motifs for [2Fe-2S]clusters) [Pseudomonas putida]; Mo (measurement of the redox potential of the molybdenum cofactor and the [2Fe-2S]clusters) [Pseudomonas putida]
Subunits: x * 18012 + x * 30650 + x * 84113, calculation from nucleotide sequence [Pseudomonas putida]
Molecular weight: 18012 Da (x * 18012 + x * 30650 + x * 84113, calculation from nucleotide sequence) [Pseudomonas putida]; 30650 Da (x * 18012 + x * 30650 + x * 84113, calculation from nucleotide sequence) [Pseudomonas putida]; 84113 Da (x * 18012 + x * 30650 + x * 84113, calculation from nucleotide sequence) [Pseudomonas putida]
Cloning: three genes coding for the three subunits, expression in Pseudomonas putida KT2440 [Pseudomonas putida]

Hettrich, D.; Peschke, B.M.; Tshisuaka, B.; Lingens, F. Microbial metabolism of quinoline and related compounds. X. The molybdopterin cofactors of quinoline oxidoreductases from Pseudomonas putida 86 and Rhodococcus B1 and of xanthine dehydrogenase (1991), Biol. Chem. Hoppe-Seyler, 372, 513-517.
Organisms: Pseudomonas putida, Pseudomonas putida 86, Rhodococcus sp., Rhodococcus sp. B1
Cofactors: molybdopterin (molybdopterin cytosine dinucleotide is a part of the pterin molybdenum cofactor) [Pseudomonas putida, Rhodococcus sp.]
Metals and ions: Mo (molybdopterin cytosine dinucleotide is a part of the pterin molybdenum cofactor) [Pseudomonas putida, Rhodococcus sp.]

Bauder, R.; Tshisuaka, B.; Lingens, F. VII. Quinoline oxidoreductase from Pseudomonas putida a molybdenum-containing enzyme (1990), Biol. Chem. Hoppe-Seyler, 371, 1137-1144.
Organisms: Pseudomonas putida, Pseudomonas putida 86
Substrates and products: 4-chloroquinoline + p-iodonitrotetrazolium violet -> ? [Pseudomonas putida]; 5-hydroxyquinoline + acceptor -> ? (acceptor: 2-(4-iodophenyl)-3-(4-nitrophenyl)-5-phenyl-2H-tetrazolium chloride) [Pseudomonas putida, Pseudomonas putida 86]; 5-hydroxyquinoline + acceptor -> ? (acceptors: 3,3'-(3,3'-dimethoxy-4,4'-bi-phenylene)-bis[2-(4-nitrophenyl)-5-phenyl-2H-tetrazolium chloride], 2,6-dichlorophenolindophenol, phenazine-methosulfate, methylene blue) [Pseudomonas putida, Pseudomonas putida 86]; 5-hydroxyquinoline + acceptor -> ? (15% of the activity with quinoline) [Pseudomonas putida]; 6-hydroxyquinoline + acceptor -> ? (acceptor: 2-(4-iodophenyl)-3-(4-nitrophenyl)-5-phenyl-2H-tetrazolium chloride) [Pseudomonas putida]; 6-hydroxyquinoline + acceptor -> ? (acceptors: 3,3'-(3,3'-dimethoxy-4,4'-bi-phenylene)-bis[2-(4-nitrophenyl)-5-phenyl-2H-tetrazolium chloride], 2,6-dichlorophenolindophenol, phenazine-methosulfate, methylene blue) [Pseudomonas putida]; 6-hydroxyquinoline + acceptor -> ? (19% of the activity with quinoline) [Pseudomonas putida]; 7-hydroxyquinoline + acceptor -> ? (acceptor: 2-(4-iodophenyl)-3-(4-nitrophenyl)-5-phenyl-2H-tetrazolium chloride) [Pseudomonas putida]; 7-hydroxyquinoline + acceptor -> ? (acceptor: 3,3'-(3,3'-dimethoxy-4,4'-bi-phenylene)-bis[2-(4-nitrophenyl)-5-phenyl-2H-tetrazolium chloride], 2,6-dichlorophenolindophenol, phenazine-methosulfate, methylene blue) [Pseudomonas putida]; 8-chloroquinoline + acceptor -> ? (acceptor: 2-(4-iodophenyl)-3-(4-nitrophenyl)-5-phenyl-2H-tetrazolium chloride) [Pseudomonas putida]; 8-chloroquinoline + acceptor -> ? (acceptors: 3,3'-(3,3'-dimethoxy-4,4'-bi-phenylene)-bis[2-(4-nitrophenyl)-5-phenyl-2H-tetrazolium chloride], 2,6-dichlorophenolindophenol, phenazine-methosulfate, methylene blue) [Pseudomonas putida]; 8-hydroxyquinoline + acceptor -> ? (acceptor: 2-(4-iodophenyl)-3-(4-nitrophenyl)-5-phenyl-2H-tetrazolium chloride) [Pseudomonas putida]; 8-hydroxyquinoline + acceptor -> ? (acceptors: 3,3'-(3,3'-dimethoxy-4,4'-bi-phenylene)-bis[2-(4-nitrophenyl)-5-phenyl-2H-tetrazolium chloride], 2,6-dichlorophenolindophenol, phenazine-methosulfate, methylene blue) [Pseudomonas putida]; quinoline + acceptor -> 2-oxo-1,2-dihydroquinoline + reduced acceptor (acceptor: 2-(4-iodophenyl)-3-(4-nitrophenyl)-5-phenyl-2H-tetrazolium chloride) [Pseudomonas putida, Pseudomonas putida 86]; quinoline + acceptor -> 2-oxo-1,2-dihydroquinoline + reduced acceptor (acceptors: 3,3'-(3,3'-dimethoxy-4,4'-bi-phenylene)-bis[2-(4-nitrophenyl)-5-phenyl-2H-tetrazolium chloride]) [Pseudomonas putida, Pseudomonas putida 86]; quinoline + acceptor -> 2-oxo-1,2-dihydroquinoline + reduced acceptor (2,6-dichlorophenolindophenol, phenazine methosulfate, methylene blue) [Pseudomonas putida, Pseudomonas putida 86]
Cofactors: FAD (enzyme contains 2 moleculs of FAD) [Pseudomonas putida]; molybdopterin [Pseudomonas putida]; NAD+ and NADP+ are ineffective as cofactors [Pseudomonas putida]
Metals and ions: Fe (contains 8 atoms of iron and 8 atoms of acid-labile sulfide) [Pseudomonas putida]
Activators (+): ethanol (1 M, increases activity by about 10%) [Pseudomonas putida]
Inhibitors (-): CN- [Pseudomonas putida]; methanol (0.7 M, 50% inhibition) [Pseudomonas putida]
KM: 0.182 mM for Quinoline (with 2-(4-iodophenyl)-3-(4-nitrophenyl)-5-phenyl-2H-tetrazolium chloride as cosubstrate) [Pseudomonas putida]; 1.08 mM for 2-(4-iodophenyl)-3-(4-nitrophenyl)-5-phenyl-2H-tetrazolium chloride (with quinoline as cosubstrate) [Pseudomonas putida]
Specific activity: 13.2 µmol/min/mg [Pseudomonas putida]
Subunits: x * 20000 + x * 30000 + x * 85000, SDS-PAGE [Pseudomonas putida]
Molecular weight: 20000 Da (x * 20000 + x * 30000 + x * 85000, SDS-PAGE) [Pseudomonas putida]; 30000 Da (x * 20000 + x * 30000 + x * 85000, SDS-PAGE) [Pseudomonas putida]; 85000 Da (x * 20000 + x * 30000 + x * 85000, SDS-PAGE) [Pseudomonas putida]; 300000 Da (gel filtration) [Pseudomonas putida]

Peschke, B.; Lingens, F. Microbial metabolism of quinoline and related compounds. XII. Isolation and characterization of the quinoline oxidoreductase from Rhodococcus sp. B1 compared with the quinoline oxidoreductase from Pseudomonas putida 86 (1991), Biol. Chem. Hoppe-Seyler, 372, 1081-1088.
Organisms: Pseudomonas putida, Pseudomonas putida 86, Rhodococcus sp., Rhodococcus sp. B1
Substrates and products: (3-methyl)-quinoline + acceptor -> (3-methyl-)2-oxo-1,2-dihydroquinoline + reduced p-iodonitrotetrazolium violet (acceptor: 2-(4-iodophenyl)-3-(4-nitrophenyl)-5-phenyl-2H-tetrazolium chloride) [Pseudomonas putida]; (3-methyl)-quinoline + acceptor -> (3-methyl-)2-oxo-1,2-dihydroquinoline + reduced p-iodonitrotetrazolium violet (20% of the activity with quinoline) [Pseudomonas putida]; 4-methylquinoline + acceptor -> ? (acceptor: 2-(4-iodophenyl)-3-(4-nitrophenyl)-5-phenyl-2H-tetrazolium chloride) [Pseudomonas putida]; 4-methylquinoline + acceptor -> ? (20% of the activity with quinoline) [Pseudomonas putida]; 6-hydroxyquinoline + acceptor -> ? (acceptor: 2-(4-iodophenyl)-3-(4-nitrophenyl)-5-phenyl-2H-tetrazolium chloride) [Pseudomonas putida, Pseudomonas putida 86]; 6-hydroxyquinoline + acceptor -> ? (56% of the activity with quinoline) [Pseudomonas putida, Pseudomonas putida 86]; 7-hydroxyquinoline + acceptor -> ? (acceptor: 2-(4-iodophenyl)-3-(4-nitrophenyl)-5-phenyl-2H-tetrazolium chloride) [Pseudomonas putida, Pseudomonas putida 86]; 7-hydroxyquinoline + acceptor -> ? (27% of the activity with quinoline) [Pseudomonas putida, Pseudomonas putida 86]; 8-chloroquinoline + acceptor -> ? (acceptor: 2-(4-iodophenyl)-3-(4-nitrophenyl)-5-phenyl-2H-tetrazolium chloride) [Pseudomonas putida]; 8-chloroquinoline + acceptor -> ? (34% of the activity with quinoline) [Pseudomonas putida]; 8-hydroxyquinoline + acceptor -> ? (acceptor: 2-(4-iodophenyl)-3-(4-nitrophenyl)-5-phenyl-2H-tetrazolium chloride) [Pseudomonas putida]; 8-hydroxyquinoline + acceptor -> ? (25% of the activity with quinoline) [Pseudomonas putida]; 8-methylquinoline + acceptor -> ? (acceptor: 2-(4-iodophenyl)-3-(4-nitrophenyl)-5-phenyl-2H-tetrazolium chloride) [Pseudomonas putida]; 8-methylquinoline + acceptor -> ? (acceptor: p-iodonitrotetrazolium violet) [Pseudomonas putida]; 8-methylquinoline + acceptor -> ? (22% of the activity with quinoline) [Pseudomonas putida]; quinoline + acceptor -> 2-oxo-1,2-dihydroquinoline + reduced acceptor (acceptor: 2-(4-iodophenyl)-3-(4-nitrophenyl)-5-phenyl-2H-tetrazolium chloride) [Pseudomonas putida, Pseudomonas putida 86]; quinoline + acceptor + H2O <=> quinolin-2(1H)-one + reduced acceptor [Rhodococcus sp., Rhodococcus sp. B1]
Cofactors: FAD (enzyme contains 1.8 mol FAD per mol of enzyme) [Rhodococcus sp.]; FAD (enzyme contains 2 moleculs of FAD) [Pseudomonas putida, Rhodococcus sp.]; molybdopterin [Pseudomonas putida]; molybdopterin (enzyme contains 2 molecules of molybdopterin cytosine dinucleotide) [Rhodococcus sp.]
Metals and ions: Fe (contains 8 atoms of iron and 8 atoms of acid-labile sulfide) [Pseudomonas putida, Rhodococcus sp.]; Mo [Pseudomonas putida]; Mo (the enzyme contains 1.3 mol of molybdenum per mol of enzyme) [Rhodococcus sp.]; Mo (enzyme contains 2 molecules of molybdopterin cytosine dinucleotide) [Rhodococcus sp.]
Inhibitors (-): 4-hydroxymercuribenzoate [Rhodococcus sp.]; CN- [Pseudomonas putida, Rhodococcus sp.]; methanol [Pseudomonas putida, Rhodococcus sp.]
KM: 0.0025 mM for Quinoline [Rhodococcus sp.]
Specific activity: 5.8 µmol/min/mg [Rhodococcus sp.]
Subunits: x * 18000 + x * 32000 + x * 82000, SDS-PAGE [Rhodococcus sp.]
Molecular weight: 18000 Da (x * 18000 + x * 32000 + x * 82000, SDS-PAGE) [Rhodococcus sp.]; 32000 Da (x * 18000 + x * 32000 + x * 82000, SDS-PAGE) [Rhodococcus sp.]; 82000 Da (x * 18000 + x * 32000 + x * 82000, SDS-PAGE) [Rhodococcus sp.]; 270000 Da (gel filtration) [Rhodococcus sp.]; 310000 Da (native PAGE) [Rhodococcus sp.]
pH optimum: 9.5 [Rhodococcus sp.]

Canne, C.; Stephan, I.; Finsterbusch, J.; Lingens, F.; Kappl, R.; Fetzner, S.; Huttermann, J. Comparative EPR and redox studies of three prokaryotic enzymes of the xanthine oxidase family: quinoline 2-oxidoreductase, quinaldine 4-oxidase, and isoquinoline 1-oxidoreductase (1997), Biochemistry, 36, 9780-9790.
Organisms: Pseudomonas putida, Pseudomonas putida 86
Cofactors: FAD (contains FAD as cofactor) [Pseudomonas putida]; molybdopterin (the enzyme contains a molybdenum-molybdopterin cytosine dinucleotide cofactor) [Pseudomonas putida]
Metals and ions: Fe (contains [2Fe-2S]clusters) [Pseudomonas putida]; Mo (measurement of the redox potentials of the molybdenum cofactor and the [2Fe-2S]clusters) [Pseudomonas putida]; Mo (the enzyme contains a molybdenum-molybdopterin cytosine dinucleotide cofactor) [Pseudomonas putida]

Tshisuaka, B.; Kappl, R.; Huttermann, J.; Lingens, F. Quinoline oxidoreductase from Pseudomonas putida 86: an improved purification procedure and electron paramagnetic resonance spectroscopy (1993), Biochemistry, 32, 12928-12934.
Organisms: Pseudomonas putida
Cofactors: FAD (contains FAD as cofactor); molybdopterin (molybdopterin cytosine dinucleotide is a part of the pterin molybdenum cofactor)
Metals and ions: Mo (clear correlation between the molybdenum cytosine dinucleotide molybdenum cofactor, the reduction of the enzyme by its substrate quinoline and the appearence of the Mo(V) rapid type Q EPR signal); Mo (the enzyme contains a molybdenum-molybdopterin cytosine dinucleotide cofactor)

Frerichs-Deeken, U.; Goldenstedt, B.; Gahl-Janssen, R.; Kappl, R.; Huttermann, J.; Fetzner, S. Functional expression of the quinoline 2-oxidoreductase genes (qorMSL) in Pseudomonas putida KT2440 pUF1 and in P. putida 86-1 deltaqor pUF1 and analysis of the Qor proteins (2003), Eur. J. Biochem., 270, 1567-1577.
Organisms: Pseudomonas putida
Protein: qorM (P72222), qorS (P72223), qorL (P72224) (qorM (P72222): medium subunit; strains KT2440 pUF1, 86-1 deltaqor pUF1, growth on quinoline; qorS (P72223): small subunit; strains KT2440 pUF1, 86-1 deltaqor pUF1, growth on quinoline; qorL (P72224): large subunit; strains KT2440 pUF1, 86-1 deltaqor pUF1, growth on quinoline)
Substrates and products: quinoline + iodonitrotetrazolium chloride + H2O -> isoquinoline-1-one + reduced iodonitrotetrazolium chloride
Cofactors: FAD; iron-sulfur centre (two distinct 2Fe-2S clusters); molybdopterin cytosine dinucleotide
KM: 0.12 mM for Quinoline (25°C, strain 86-1 deltaqor pUF1); 0.18 mM for Quinoline (25°C, wild-type)
kcat: 74 s-1 for Quinoline (25°C, wild-type); 85.4 s-1 for Quinoline (25°C, strain 86-1 deltaqor pUF1)
Specific activity: specific activity of enzyme purified from strain KT2440 pUF1 is about 10% of the activity of enzyme purified from wild-type
Variants: enzyme deletion mutant, not able to grow on quinoline

Fetzner, S. Bioconversion of pyrimidine by resting cells of quinoline-degrading bacteria (1999), FEMS Microbiol. Lett., 176, 291-299.
Organisms: Comamonas testosteroni, Comamonas testosteroni 63
Protein: growth on quinoline [Comamonas testosteroni, Comamonas testosteroni 63]
Substrates and products: no substrate: uracil [Comamonas testosteroni, Comamonas testosteroni 63]; pyrimidine + p-iodonitro-tetrazolium violet + H2O -> pyrimidine-4-one + reduced p-iodomitro-tetrazolium violet [Comamonas testosteroni, Comamonas testosteroni 63]; pyrimidine-4-one + p-iodonitro-tetrazolium violet + H2O -> ? + reduced p-iodonitro-tetrazolium violet [Comamonas testosteroni, Comamonas testosteroni 63]; quinoline + p-iodonitro-tetrazolium violet + H2O -> isoquinoline-1-one + reduced p-iodonitro-tetrazolium violet [Comamonas testosteroni, Comamonas testosteroni 63]
Inhibitors (-): no inbibition by pyrimidine or uracil [Comamonas testosteroni]
Specific activity: 0.0057 µmol/min/mg (substrate substrate pyrimidine-4-one, crude extract, pH 7.5, 25°C) [Comamonas testosteroni]; 0.064 µmol/min/mg (substrate pyrimidine, crude extract, pH 7.5, 25°C) [Comamonas testosteroni]; 0.237 µmol/min/mg (substrate quinoline, crude extract, pH 7.5, 25°C) [Comamonas testosteroni]
Application: synthesis (production of uracil in supernatant of resting cells with a yield of more than 98%) [Comamonas testosteroni]

Bonin, I.; Martins, B.M.; Purvanov, V.; Fetzner, S.; Huber, R.; Dobbek, H. Active site geometry and substrate recognition of the molybdenum hydroxylase quinoline 2-oxidoreductase (2004), Structure, 12, 1425-1435.
Organisms: Pseudomonas putida, Pseudomonas putida 86
Protein: recombinant enzyme [Pseudomonas putida, Pseudomonas putida 86]
Reaction and mechanism: quinoline + acceptor + H2O = quinolin-2(1H)-one + reduced acceptor (putative substrate binding mode) [Pseudomonas putida]
Substrates and products: quinoline + H2O + iodonitrotetrazolium chloride -> isoquinolin-1-one + reduced iodonitrotetrazolium chloride [Pseudomonas putida, Pseudomonas putida 86]
KM: 0.12 mM for Quinoline (wild-type) [Pseudomonas putida]; 0.25 mM for Quinoline (mutant E743D) [Pseudomonas putida]; 0.26 mM for Quinoline (mutant E743V) [Pseudomonas putida]
kcat: 0.22 s-1 for Quinoline (mutant E743V) [Pseudomonas putida]; 0.56 s-1 for Quinoline (mutant E743D) [Pseudomonas putida]; 85.4 s-1 for Quinoline (wild-type) [Pseudomonas putida]
Variants: E743D (about twofold increase in KM-value for quinoline, 150fold reduction of kcat-value) [Pseudomonas putida]; E743V (about twofold increase in KM-value for quinoline, drastic reduction of kcat-value) [Pseudomonas putida]
Subunits: hexamer (2 * iron-sulfur protein, S subunit, + 2 * flavoprotein, M subunit, + 2 * L subunit carrying the molybdopterin cytosine dinucleotide, crystallization data) [Pseudomonas putida]

Carl, B.; Fetzner, S. Transcriptional activation of quinoline degradation operons of Pseudomonas putida 86 by the AraC/XylS-type regulator oxoS and cross-regulation of the PqorM promoter by XylS (2005), Appl. Environ. Microbiol., 71, 8618-8626.
Organisms: Pseudomonas putida, Pseudomonas putida 86
Substrates and products: quinoline + acceptor -> 2-oxo-1,2-dihydroquinoline + reduced acceptor [Pseudomonas putida, Pseudomonas putida 86]
Activators (+): OxoS (is required for quinoline-dependent transcription from PoxoO, Porf3, PqorM, and PoxoR) [Pseudomonas putida]
Variants: activity of Qor in OxoS-mutant complemented with oxoS or xylS [Pseudomonas putida]
Cloning: into the HindIII/XhoI sites of pPR9TT in frame with the lacZ gene [Pseudomonas putida]
Application: the gene cluster involved in quinoline degradation is transcribed from the quinoline-dependent promoters PoxoO, Porf3, PqorM, and PoxoR in the presence of oxoS. The oxoS gene coding for a quinoline-responsive transcriptional activator of the XylS family is expressed independently of quinoline [Pseudomonas putida]
Names used: Qor [Pseudomonas putida]

Purvanov, V.; Fetzner, S. Replacement of active-site residues of quinoline 2-oxidoreductase involved in substrate recognition and specificity (2005), Curr. Microbiol., 50, 217-22.
Organisms: Pseudomonas putida, Pseudomonas putida 86-1deltaqor
Substrates and products: 3-methylquinoline + acceptor + H2O -> ? [Pseudomonas putida, Pseudomonas putida 86-1deltaqor]; 4-chloroquinoline + acceptor + H2O -> ? [Pseudomonas putida, Pseudomonas putida 86-1deltaqor]; 4-hydroxyquinoline + acceptor + H2O -> ? [Pseudomonas putida, Pseudomonas putida 86-1deltaqor]; 4-methylquinoline + acceptor + H2O -> ? [Pseudomonas putida, Pseudomonas putida 86-1deltaqor]; 5-carboxyquinoline + acceptor + H2O -> ? [Pseudomonas putida, Pseudomonas putida 86-1deltaqor]; 6-hydroxyquinoline + acceptor + H2O -> ? [Pseudomonas putida]; 6-methylquinoline + acceptor + H2O -> ? [Pseudomonas putida]; 7-hydroxyquinoline + acceptor + H2O -> ? [Pseudomonas putida]; 8-hydroxyquinoline + acceptor + H2O -> ? [Pseudomonas putida]; 8-methylquinoline + acceptor + H2O -> ? [Pseudomonas putida]; quinoline + acceptor + H2O -> 2-oxo-1,2-dihydroquinoline + reduced acceptor [Pseudomonas putida]; quinoxaline + acceptor + H2O -> 2-oxoquinoxaline + reduced acceptor [Pseudomonas putida]
KM: 0.028 mM for Quinoline (mutant A546G) [Pseudomonas putida]; 0.12 mM for Quinoline (purified Qor protein) [Pseudomonas putida]; 0.13 mM for Quinoline (mutant A259G) [Pseudomonas putida]; 0.33 mM for Quinoline (mutant W331G) [Pseudomonas putida]; 0.41 mM for Quinoline (mutant V373A) [Pseudomonas putida]; 0.68 mM for Quinoxaline (mutantA546G) [Pseudomonas putida]
kcat: 0.43 s-1 for Quinoline (mutant A546G) [Pseudomonas putida]; 2.14 s-1 for Quinoline (mutant V373A) [Pseudomonas putida]; 2.2 s-1 for Quinoxaline (mutantA546G) [Pseudomonas putida]; 2.27 s-1 for Quinoline (mutant W331G) [Pseudomonas putida]; 35.7 s-1 for Quinoline (mutant A259G) [Pseudomonas putida]; 85.4 s-1 for Quinoline (purified Qor protein) [Pseudomonas putida]
Specific activity: 0.08 µmol/min/mg (mutant A546G with quinoline as substrate) [Pseudomonas putida]; 0.36 µmol/min/mg (mutant W331G with quinoline as substrate) [Pseudomonas putida]; 0.57 µmol/min/mg (mutant V373A with quinoline as substrate) [Pseudomonas putida]; 16 µmol/min/mg (mutant A259G with quinoline as substrate) [Pseudomonas putida]; 22 µmol/min/mg (purified Qor protein with quinoline as substrate) [Pseudomonas putida]
Variants: A259G (turnover rate 2.4fold reduced, no significant altered Km) [Pseudomonas putida]; A546G (turnover rate 199fold reduced, increased affinity for quinoline and quinoxaline) [Pseudomonas putida]; F375V (as stable as wild-type) [Pseudomonas putida]; V373A (turnover rate 40fold reduced) [Pseudomonas putida]; V373Y (as stable as wild-type) [Pseudomonas putida]; W331G (turnover rate 38fold reduced, suitable for hydroxylation of quinoxaline and C4-substituted quinolines) [Pseudomonas putida]
Cloning: into vector pUF1, expression in Escherichia coli DH5alpha pBL9 [Pseudomonas putida]
Purification: to electrophoretic homogeneity [Pseudomonas putida]
Names used: Qor [Pseudomonas putida]

Carl, B.; Arnold, A.; Hauer, B.; Fetzner, S. Sequence and transcriptional analysis of a gene cluster of Pseudomonas putida 86 involved in quinoline degradation. (2004), Gene, 331, 177-188.
Organisms: Pseudomonas putida, Pseudomonas putida 86
Protein: qorM (P72222), qorS (P72223), qorL (P72224) (quinoline 2-oxidoreductase medium subunit and quinoline 2-oxidoreductase small subunit and quinoline 2-oxidoreductase large subunit) [Pseudomonas putida, Pseudomonas putida 86]
Names used: Qor [Pseudomonas putida]; quinoline 2-oxidoreductase [Pseudomonas putida]